lead acetate (part 2 of 6)
Mus musculus, Comparative Toxicogenomics Database, MeSH C008261

- [lead acetate results in increased abundance of Lead] which results in increased expression of CUX1 mRNA (PMID 33445541)
- pyrrolidine dithiocarbamic acid inhibits the reaction [lead acetate results in increased expression of CXCL10 mRNA] (PMID 36539177)
- [2-(4-morpholinyl)-8-phenyl-4H-1-benzopyran-4-one co-treated with U 0126] inhibits the reaction [lead acetate results in increased secretion of CXCL15 protein] (PMID 24530660)
- Glycine inhibits the reaction [lead acetate results in decreased expression of CYP11A1 mRNA] (PMID 36088639)
- [lead acetate results in increased abundance of Lead] which results in decreased expression of CYP11A1 mRNA (PMID 36484981)
- Taurine inhibits the reaction [[lead acetate results in increased abundance of Lead] which results in decreased expression of CYP11A1 mRNA] (PMID 36484981)
- [lead acetate results in increased abundance of Lead] which results in decreased methylation of CYP26C1 promoter (PMID 33445541)
- [lead acetate results in increased abundance of Lead] which results in increased methylation of DENND3 exon (PMID 33445541)
- [lead acetate results in increased abundance of Lead] which results in increased methylation of DENND3 intron (PMID 33445541)
- [[lead acetate results in increased abundance of Lead] co-treated with [sodium arsenite results in increased abundance of Arsenic]] results in decreased expression of DHCR7 mRNA (PMID 38157908)
- [[lead acetate results in increased abundance of Lead] co-treated with [sodium arsenite results in increased abundance of Arsenic]] results in decreased expression of DHCR7 protein (PMID 38157908)
- [lead acetate results in increased abundance of Lead] which results in decreased expression of DLG4 mRNA (PMID 26660114)
- [lead acetate results in increased abundance of Lead] which results in decreased expression of DLG4 protein (PMID 26660114)
- [lead acetate results in increased abundance of Lead] which results in increased methylation of DLGAP2 intron (PMID 33445541)
- [lead acetate results in increased abundance of Lead] which results in decreased methylation of DNAH10 exon (PMID 33445541)
- [lead acetate results in increased abundance of Lead] which affects the expression of DNMT1 protein (PMID 29481626)
- [lead acetate results in increased abundance of Lead] which affects the expression of DNMT3A protein (PMID 29481626)
- [lead acetate results in increased abundance of Lead] which results in decreased methylation of DOCK4 intron (PMID 33445541)
- [[lead acetate results in increased abundance of Lead] co-treated with [sodium arsenite results in increased abundance of Arsenic]] results in increased expression of DRD2 protein (PMID 38157908)
- [lead acetate results in increased abundance of Lead] promotes the reaction [[sodium arsenite results in increased abundance of Arsenic] which results in decreased expression of EGLN1 mRNA] (PMID 38157908)
- [lead acetate results in increased abundance of Lead] promotes the reaction [[sodium arsenite results in increased abundance of Arsenic] which results in decreased expression of EGLN3 mRNA] (PMID 38157908)
- [[lead acetate results in increased abundance of Lead] co-treated with [sodium arsenite results in increased abundance of Arsenic]] results in decreased expression of ENO2 mRNA (PMID 38157908)
- [[lead acetate results in increased abundance of Lead] co-treated with [sodium arsenite results in increased abundance of Arsenic]] results in decreased expression of ENPP1 protein (PMID 38157908)
- [lead acetate results in increased abundance of Lead] which results in decreased methylation of ETV4 exon (PMID 33445541)
- [lead acetate results in increased abundance of Lead] which results in decreased expression of FABP9 protein (PMID 32142724)
- lead acetate affects the localization of and results in increased activity of FAS protein (PMID 22033380)
- [S-allylcysteine co-treated with Clotrimazole] inhibits the reaction [lead acetate affects the localization of and results in increased activity of FAS protein] (PMID 22033380)
- S-allylcysteine inhibits the reaction [lead acetate affects the localization of and results in increased activity of FAS protein] (PMID 22033380)
- [lead acetate results in increased abundance of Lead] inhibits the reaction [[sodium arsenite results in increased abundance of Arsenic] which results in increased expression of FZD10 mRNA] (PMID 38157908)
- [lead acetate results in increased abundance of Lead] which results in increased expression of GALNT2 mRNA (PMID 33445541)
- [lead acetate results in increased abundance of Lead] which results in increased methylation of GALNT2 intron (PMID 33445541)
- [lead acetate results in increased abundance of Lead] which results in increased methylation of GALNT2 promoter (PMID 33445541)
- [lead acetate results in increased abundance of Lead] which results in increased expression of GFAP protein (PMID 25028260)
- pyrrolidine dithiocarbamic acid inhibits the reaction [lead acetate results in increased expression of GFAP mRNA] (PMID 36539177)
- [S-allylcysteine co-treated with Clotrimazole] inhibits the reaction [lead acetate results in increased expression of GOT1 protein] (PMID 22033380)
- [lead acetate results in increased abundance of Lead] which results in increased expression of GPT protein (PMID 38180308)
- [[Microplastics results in increased abundance of [Polyvinyl Chloride co-treated with Polyethylene]] co-treated with [lead acetate results in increased abundance of Lead]] results in increased expression of GPT protein (PMID 38180308)
- [S-allylcysteine co-treated with Clotrimazole] inhibits the reaction [lead acetate results in increased expression of GPT protein] (PMID 22033380)
- [lead acetate results in increased abundance of Lead] which results in increased methylation of GRIK2 intron (PMID 33445541)
- [lead acetate results in increased abundance of Lead] which results in decreased expression of GRK5 mRNA (PMID 33445541)
- 3,4-di-O-caffeoylquinic acid inhibits the reaction [lead acetate results in increased expression of GSK3B protein] (PMID 37385299)
- [lead acetate results in increased abundance of Lead] which results in decreased phosphorylation of GSK3B protein (PMID 37436718)
- [[lead acetate results in increased abundance of Lead] co-treated with [Lipopolysaccharides co-treated with IFNG protein]] results in increased expression of H2 protein (PMID 34352350)
- [lead acetate results in increased abundance of Lead] which results in increased expression of HAPLN2 mRNA (PMID 32458983)
- [lead acetate results in increased abundance of Lead] which results in decreased expression of HBB-BS mRNA (PMID 32458983)
- HDAC2 protein promotes the reaction [lead acetate results in decreased expression of MYH4 mRNA] (PMID 37797690)
- HDAC2 protein promotes the reaction [lead acetate results in decreased expression of MYH4 protein] (PMID 37797690)
- HDAC2 protein promotes the reaction [lead acetate results in decreased expression of MYOD1 mRNA] (PMID 37797690)
- HDAC2 protein promotes the reaction [lead acetate results in decreased expression of MYOD1 protein] (PMID 37797690)
- HDAC2 protein promotes the reaction [lead acetate results in decreased expression of MYOG mRNA] (PMID 37797690)
- HDAC2 protein promotes the reaction [lead acetate results in decreased expression of MYOG protein] (PMID 37797690)
- [lead acetate results in increased abundance of Lead] which results in increased methylation of HDAC7 promoter (PMID 33445541)
- [[lead acetate results in increased abundance of Lead] co-treated with [sodium arsenite results in increased abundance of Arsenic]] results in decreased expression of HMGCS1 mRNA (PMID 38157908)
- [[lead acetate results in increased abundance of Lead] co-treated with [sodium arsenite results in increased abundance of Arsenic]] results in decreased expression of HMGCS1 protein (PMID 38157908)
- [[lead acetate results in increased abundance of Lead] co-treated with [sodium arsenite results in increased abundance of Arsenic]] results in increased expression of HMOX1 mRNA (PMID 38157908)
- [[lead acetate results in increased abundance of Lead] co-treated with [sodium arsenite results in increased abundance of Arsenic]] results in increased expression of HMOX1 protein (PMID 38157908)
- [lead acetate results in increased abundance of Lead] which results in decreased expression of HMOX1 mRNA (PMID 38180308)
- [lead acetate results in increased abundance of Lead] which results in decreased expression of HMOX1 protein (PMID 38180308)
- [[Microplastics results in increased abundance of [Polyvinyl Chloride co-treated with Polyethylene]] co-treated with [lead acetate results in increased abundance of Lead]] results in decreased expression of HMOX1 mRNA (PMID 38180308)
- [[Microplastics results in increased abundance of [Polyvinyl Chloride co-treated with Polyethylene]] co-treated with [lead acetate results in increased abundance of Lead]] results in decreased expression of HMOX1 protein (PMID 38180308)
- [Microplastics results in increased abundance of [Polyvinyl Chloride co-treated with Polyethylene]] promotes the reaction [[lead acetate results in increased abundance of Lead] which results in decreased expression of HMOX1 mRNA] (PMID 38180308)
- [Microplastics results in increased abundance of [Polyvinyl Chloride co-treated with Polyethylene]] promotes the reaction [[lead acetate results in increased abundance of Lead] which results in decreased expression of HMOX1 protein] (PMID 38180308)
- Glycine inhibits the reaction [lead acetate results in decreased expression of HSD17B10 mRNA] (PMID 36088639)
- [lead acetate results in increased abundance of Lead] which results in decreased expression of HSD17B10 mRNA (PMID 36484981)
- Taurine inhibits the reaction [[lead acetate results in increased abundance of Lead] which results in decreased expression of HSD17B10 mRNA] (PMID 36484981)
- [lead acetate results in increased abundance of Lead] which results in decreased expression of HSD3B mRNA (PMID 36484981)
- Taurine inhibits the reaction [[lead acetate results in increased abundance of Lead] which results in decreased expression of HSD3B mRNA] (PMID 36484981)
- Glycine inhibits the reaction [lead acetate results in decreased expression of HSD3B1 mRNA] (PMID 36088639)
- [[lead acetate results in increased abundance of Lead] co-treated with [sodium arsenite results in increased abundance of Arsenic]] results in increased expression of HSPB1 mRNA (PMID 38157908)
- [[lead acetate results in increased abundance of Lead] co-treated with [sodium arsenite results in increased abundance of Arsenic]] results in increased expression of HSPB1 protein (PMID 38157908)
- [lead acetate results in increased abundance of Lead] which results in decreased methylation of HUWE1 exon (PMID 33445541)
- baricitinib inhibits the reaction [[lead acetate results in increased abundance of Lead] which results in increased expression of ID2 protein] (PMID 32428222)
- [lead acetate results in increased abundance of Lead] which results in increased expression of ID2 protein (PMID 32428222)
- [lead acetate results in increased abundance of Lead] inhibits the reaction [[Lipopolysaccharides co-treated with IFNG protein] results in increased secretion of Nitric Oxide] (PMID 34352350)
- [lead acetate results in increased abundance of Lead] promotes the reaction [[IL4 protein co-treated with IFNG protein] results in increased expression of MRC1 protein] (PMID 34352350)
- [[lead acetate results in increased abundance of Lead] co-treated with [IL4 protein co-treated with IL13 protein]] results in increased expression of TGFB1 protein (PMID 34352350)
- 1,2-bis(2-aminophenoxy)ethane-N,N,N',N'-tetraacetic acid inhibits the reaction [[lead acetate results in increased abundance of Lead] which results in increased expression of and results in increased secretion of IL1B protein] (PMID 36308466)
- [lead acetate results in increased abundance of Lead] which results in increased expression of and results in increased secretion of IL1B protein (PMID 36308466)
- [lead acetate results in increased abundance of Lead] which results in increased expression of IL1B protein (PMID 25028260)
- MitoTEMPO inhibits the reaction [[lead acetate results in increased abundance of Lead] which results in increased expression of and results in increased secretion of IL1B protein] (PMID 36308466)
- N-(1,2,3,5,6,7-hexahydro-S-indacen-4-ylcarbamoyl)-4-(2-hydroxy-2-propanyl)-2-furansulfonamide inhibits the reaction [[lead acetate results in increased abundance of Lead] which results in increased expression of and results in increased secretion of IL1B protein] (PMID 36308466)
- NLRP3 gene mutant form inhibits the reaction [[lead acetate results in increased abundance of Lead] which results in increased expression of and results in increased secretion of IL1B protein] (PMID 36308466)
- pyrrolidine dithiocarbamic acid inhibits the reaction [lead acetate results in increased secretion of IL1B protein] (PMID 36539177)
- 2-(4-morpholinyl)-8-phenyl-4H-1-benzopyran-4-one inhibits the reaction [lead acetate results in increased secretion of IL6 protein] (PMID 24530660)
- 3,4-di-O-caffeoylquinic acid inhibits the reaction [lead acetate results in increased expression of IL6 protein] (PMID 37385299)
- Celecoxib inhibits the reaction [lead acetate results in increased secretion of IL6 protein] (PMID 24530660)
- [lead acetate results in increased abundance of Lead] which results in increased expression of and results in increased secretion of IL6 protein (PMID 36308466)
- [lead acetate results in increased abundance of Lead] which results in increased expression of IL6 protein (PMID 25028260, 38180308)
- [[Microplastics results in increased abundance of [Polyvinyl Chloride co-treated with Polyethylene]] co-treated with [lead acetate results in increased abundance of Lead]] results in increased expression of IL6 protein (PMID 38180308)
- Minocycline inhibits the reaction [lead acetate results in increased secretion of IL6 protein] (PMID 24530660)
- MitoTEMPO inhibits the reaction [[lead acetate results in increased abundance of Lead] which results in increased expression of and results in increased secretion of IL6 protein] (PMID 36308466)
- N-(1,2,3,5,6,7-hexahydro-S-indacen-4-ylcarbamoyl)-4-(2-hydroxy-2-propanyl)-2-furansulfonamide inhibits the reaction [[lead acetate results in increased abundance of Lead] which results in increased expression of and results in increased secretion of IL6 protein] (PMID 36308466)
- NLRP3 gene mutant form inhibits the reaction [[lead acetate results in increased abundance of Lead] which results in increased expression of and results in increased secretion of IL6 protein] (PMID 36308466)
- pyrrolidine dithiocarbamic acid inhibits the reaction [lead acetate results in increased secretion of IL6 protein] (PMID 36539177)
- U 0126 inhibits the reaction [lead acetate results in increased secretion of IL6 protein] (PMID 24530660)
- [lead acetate results in increased abundance of Lead] which results in increased phosphorylation of JAK1 protein (PMID 32428222)
- [lead acetate results in increased abundance of Lead] which results in increased methylation of KANK1 exon (PMID 33445541)
- [lead acetate results in increased abundance of Lead] which results in increased methylation of KANK1 intron (PMID 33445541)
- [lead acetate results in increased abundance of Lead] which results in increased methylation of KANK1 promoter (PMID 33445541)
- Clotrimazole inhibits the reaction [lead acetate results in increased activity of KCNN4 protein] (PMID 22033380)
- [S-allylcysteine co-treated with Clotrimazole] inhibits the reaction [lead acetate results in increased activity of KCNN4 protein] (PMID 22033380)
- S-allylcysteine inhibits the reaction [lead acetate results in increased activity of KCNN4 protein] (PMID 22033380)
- [lead acetate results in increased abundance of Lead] which results in increased expression of KEAP1 mRNA (PMID 38180308)
- [lead acetate results in increased abundance of Lead] which results in increased expression of KEAP1 protein (PMID 38180308)
- [[Microplastics results in increased abundance of [Polyvinyl Chloride co-treated with Polyethylene]] co-treated with [lead acetate results in increased abundance of Lead]] results in increased expression of KEAP1 mRNA (PMID 38180308)
- [[Microplastics results in increased abundance of [Polyvinyl Chloride co-treated with Polyethylene]] co-treated with [lead acetate results in increased abundance of Lead]] results in increased expression of KEAP1 protein (PMID 38180308)
- [Microplastics results in increased abundance of [Polyvinyl Chloride co-treated with Polyethylene]] promotes the reaction [[lead acetate results in increased abundance of Lead] which results in increased expression of KEAP1 mRNA] (PMID 38180308)
- [Microplastics results in increased abundance of [Polyvinyl Chloride co-treated with Polyethylene]] promotes the reaction [[lead acetate results in increased abundance of Lead] which results in increased expression of KEAP1 protein] (PMID 38180308)
- [lead acetate results in increased abundance of Lead] which results in decreased expression of KIF5A mRNA (PMID 32458983)
- [lead acetate results in increased abundance of Lead] which results in increased methylation of KIF5A intron (PMID 33445541)
- [lead acetate results in increased abundance of Lead] which results in decreased expression of KL protein (PMID 39150886)
- [lead acetate results in increased abundance of Lead] which results in increased expression of LAMP2 mRNA (PMID 33445541)
- pyrrolidine dithiocarbamic acid inhibits the reaction [lead acetate results in increased expression of LCN2 mRNA] (PMID 36539177)
- [lead acetate results in increased abundance of Lead] promotes the reaction [[sodium arsenite results in increased abundance of Arsenic] which results in decreased expression of LDHA mRNA] (PMID 38157908)
- [lead acetate results in increased abundance of Lead] promotes the reaction [[sodium arsenite results in increased abundance of Arsenic] which results in decreased expression of LDHA protein] (PMID 38157908)
- [lead acetate results in increased abundance of Lead] which results in increased methylation of LRCH1 intron (PMID 33445541)
- [lead acetate results in increased abundance of Lead] which results in decreased expression of LRP1 mRNA (PMID 31730887)
- [lead acetate results in increased abundance of Lead] which results in decreased expression of LRP1 protein (PMID 31730887)
- 3,4-di-O-caffeoylquinic acid inhibits the reaction [lead acetate results in increased phosphorylation of MAPK1 protein] (PMID 37385299)
- Quercetin inhibits the reaction [lead acetate results in increased phosphorylation of MAPK1 protein] (PMID 23855546)
- Quercetin inhibits the reaction [lead acetate results in increased phosphorylation of MAPK3 protein] (PMID 23855546)
- [lead acetate results in increased abundance of Lead] which results in increased phosphorylation of MAPT protein (PMID 31730887, 32058320)
- lead acetate results in increased expression of and results in increased phosphorylation of MAPT protein (PMID 24954411)
- [lead acetate results in increased abundance of Lead] which results in decreased methylation of ME2 intron (PMID 33445541)
- [lead acetate results in increased abundance of Lead] which affects the expression of MECP2 protein (PMID 29481626)
- [lead acetate results in increased abundance of Lead] which results in decreased expression of MEIG1 mRNA (PMID 32142724)
- [lead acetate results in increased abundance of Lead] which results in decreased expression of MEIG1 protein (PMID 32142724)
- [lead acetate results in increased abundance of Lead] which results in increased expression of MIR106B mRNA (PMID 32344020)
- MIR106B mRNA affects the reaction [[lead acetate results in increased abundance of Lead] which results in decreased expression of XIAP protein] (PMID 32344020)
- [sodium arsenite co-treated with Cadmium Chloride co-treated with lead acetate] results in increased expression of MIR154 mRNA (PMID 24080485)
- [sodium arsenite co-treated with Cadmium Chloride co-treated with lead acetate] results in increased expression of MIR204 mRNA (PMID 24080485)
- [sodium arsenite co-treated with Cadmium Chloride co-treated with lead acetate] results in increased expression of MIR222 mRNA (PMID 24080485)
- [sodium arsenite co-treated with Cadmium Chloride co-treated with lead acetate] results in increased expression of MIR27B mRNA (PMID 24080485)
- [lead acetate results in increased abundance of Lead] which results in increased expression of MIR34B mRNA (PMID 35367965)
- [sodium arsenite co-treated with Cadmium Chloride co-treated with lead acetate] results in increased expression of MIR375 mRNA (PMID 24080485)
- [sodium arsenite co-treated with Cadmium Chloride co-treated with lead acetate] results in increased expression of MIR376C mRNA (PMID 24080485)
- [sodium arsenite co-treated with Cadmium Chloride co-treated with lead acetate] results in increased expression of MIR379 mRNA (PMID 24080485)
- [lead acetate results in increased abundance of Lead] which results in increased methylation of MIR7213 promoter (PMID 33445541)
- [lead acetate results in increased abundance of Lead] which results in decreased methylation of MSI2 intron (PMID 33445541)
- [[lead acetate results in increased abundance of Lead] co-treated with [sodium arsenite results in increased abundance of Arsenic]] results in decreased expression of MSMO1 mRNA (PMID 38157908)
- [[lead acetate results in increased abundance of Lead] co-treated with [sodium arsenite results in increased abundance of Arsenic]] results in decreased expression of MSMO1 protein (PMID 38157908)
- MT1 results in decreased susceptibility to lead acetate (PMID 20600549)
- [[lead acetate results in increased abundance of Lead] co-treated with [sodium arsenite results in increased abundance of Arsenic]] results in increased expression of MT2 mRNA (PMID 38157908)
- MT2 results in decreased susceptibility to lead acetate (PMID 20600549)
- [[lead acetate results in increased abundance of Lead] co-treated with [sodium arsenite results in increased abundance of Arsenic]] results in decreased expression of MVK mRNA (PMID 38157908)
- [[lead acetate results in increased abundance of Lead] co-treated with [sodium arsenite results in increased abundance of Arsenic]] results in decreased expression of MVK protein (PMID 38157908)
- 3,4-di-O-caffeoylquinic acid inhibits the reaction [lead acetate results in increased expression of MYD88 protein] (PMID 37385299)
- Fatty Acids, Omega-3 inhibits the reaction [lead acetate results in decreased expression of and affects the localization of NFE2L2 protein] (PMID 35527006)
- lead acetate results in decreased expression of and affects the localization of NFE2L2 protein (PMID 35527006)
- [lead acetate results in increased abundance of Lead] which results in decreased expression of NFE2L2 protein (PMID 38180308)
- [lead acetate results in increased abundance of Lead] which results in increased expression of NFE2L2 mRNA (PMID 38180308)
- [[Microplastics results in increased abundance of [Polyvinyl Chloride co-treated with Polyethylene]] co-treated with [lead acetate results in increased abundance of Lead]] results in decreased expression of NFE2L2 protein (PMID 38180308)
- [[Microplastics results in increased abundance of [Polyvinyl Chloride co-treated with Polyethylene]] co-treated with [lead acetate results in increased abundance of Lead]] results in increased expression of NFE2L2 mRNA (PMID 38180308)
- [Microplastics results in increased abundance of [Polyvinyl Chloride co-treated with Polyethylene]] promotes the reaction [[lead acetate results in increased abundance of Lead] which results in increased expression of NFE2L2 mRNA] (PMID 38180308)
- lead acetate results in decreased expression of and affects the localization of NGF protein (PMID 28427492)
- 1,2-bis(2-aminophenoxy)ethane-N,N,N',N'-tetraacetic acid inhibits the reaction [[lead acetate results in increased abundance of Lead] which results in increased expression of NLRP3 protein] (PMID 36308466)
- [lead acetate results in increased abundance of Lead] which results in increased expression of NLRP3 protein (PMID 36308466)
- NLRP3 gene mutant form inhibits the reaction [[lead acetate results in increased abundance of Lead] which results in increased expression of and results in increased secretion of TNF protein] (PMID 36308466)
- NLRP3 gene mutant form results in decreased susceptibility to [lead acetate results in increased abundance of Lead] (PMID 36308466)
- [lead acetate results in increased abundance of Lead] which results in decreased methylation of NOLC1 promoter (PMID 33445541)
- [lead acetate results in increased abundance of Lead] which results in decreased expression of NOS1 protein (PMID 26660114)
- puerarin inhibits the reaction [lead acetate results in decreased expression of NOS1 protein] (PMID 23501611)
- Quercetin inhibits the reaction [lead acetate results in decreased expression of NOS1 protein] (PMID 23855546)
- [lead acetate results in increased abundance of Lead] which results in increased expression of NOS2 protein (PMID 36308466)
- MitoTEMPO inhibits the reaction [[lead acetate results in increased abundance of Lead] which results in increased expression of NOS2 protein] (PMID 36308466)
- puerarin inhibits the reaction [lead acetate results in decreased expression of NOS3 protein] (PMID 23501611)
- Quercetin inhibits the reaction [lead acetate results in decreased expression of NOS3 protein] (PMID 23855546)
- [lead acetate results in increased abundance of Lead] which results in decreased expression of NR2E3 mRNA (PMID 28050121)
- [lead acetate results in increased abundance of Lead] which affects the expression of NR3C1 protein (PMID 29481626)
- [lead acetate results in increased abundance of Lead] which results in decreased methylation of NR3C1 exon (PMID 29481626)
- [lead acetate results in increased abundance of Lead] which results in increased methylation of NRK intron (PMID 33445541)
- [lead acetate results in increased abundance of Lead] which results in decreased expression of NRL mRNA (PMID 28050121)
- lead acetate inhibits the reaction [STIM1 protein binds to ORAI1 protein] (PMID 38281554)
- [lead acetate results in increased abundance of Lead] which results in increased methylation of OTULIN intron (PMID 33445541)
- [lead acetate results in increased abundance of Lead] which results in decreased expression of OTX2 protein (PMID 39150886)
- [lead acetate results in increased abundance of Lead] which results in increased expression of OTX2 mRNA (PMID 28050121)
- [lead acetate results in increased abundance of Lead] which results in decreased methylation of PANTR1 intron (PMID 33445541)
- [lead acetate results in increased abundance of Lead] which results in increased methylation of PCYT1B intron (PMID 33445541)
- [lead acetate results in increased abundance of Lead] which results in increased methylation of PCYT1B promoter (PMID 33445541)
- [lead acetate results in increased abundance of Lead] which results in increased methylation of PDGFB exon (PMID 33445541)
- [lead acetate results in increased abundance of Lead] which results in increased methylation of PDGFB intron (PMID 33445541)
- [lead acetate results in increased abundance of Lead] which results in decreased methylation of PDZRN3 intron (PMID 33445541)
- [[lead acetate results in increased abundance of Lead] co-treated with [sodium arsenite results in increased abundance of Arsenic]] results in decreased expression of PFKL mRNA (PMID 38157908)
- [[lead acetate results in increased abundance of Lead] co-treated with [sodium arsenite results in increased abundance of Arsenic]] results in decreased expression of PFKL protein (PMID 38157908)
- [[lead acetate results in increased abundance of Lead] co-treated with [sodium arsenite results in increased abundance of Arsenic]] results in decreased expression of PFKM mRNA (PMID 38157908)
- [[lead acetate results in increased abundance of Lead] co-treated with [sodium arsenite results in increased abundance of Arsenic]] results in decreased expression of PFKM protein (PMID 38157908)
- [lead acetate results in increased abundance of Lead] which results in decreased expression of PFKM protein (PMID 34508822)
- [Zinc Acetate results in increased abundance of Zinc] inhibits the reaction [[lead acetate results in increased abundance of Lead] which results in decreased expression of PFKM protein] (PMID 34508822)
